PF 3845
Mus musculus, Comparative Toxicogenomics Database, MeSH C557973

PF 3845 results in decreased activity of protein:
- Faah (PMID 27307500)

Interactions in context:
- PF 3845 inhibits the reaction [Lipopolysaccharides results in increased expression of CCL2 mRNA] (PMID 31121907)
- [PF 3845 results in decreased activity of FAAH protein] which results in decreased metabolism of anandamide (PMID 31121907)
- PF 3845 inhibits the reaction [Lipopolysaccharides results in increased expression of IL1B mRNA] (PMID 31121907)
- PF 3845 inhibits the reaction [Lipopolysaccharides results in increased expression of IL6 mRNA] (PMID 31121907)
- PF 3845 inhibits the reaction [Lipopolysaccharides results in increased expression of NOS2 mRNA] (PMID 31121907)
- PF 3845 inhibits the reaction [Lipopolysaccharides results in increased expression of NOS2 protein] (PMID 31121907)
- Rimonabant promotes the reaction [PF 3845 inhibits the reaction [Lipopolysaccharides results in increased expression of NOS2 protein]] (PMID 31121907)
- PF 3845 inhibits the reaction [Lipopolysaccharides results in increased expression of PTGES2 mRNA] (PMID 31121907)
- PF 3845 inhibits the reaction [Lipopolysaccharides results in increased expression of PTGS2 mRNA] (PMID 31121907)
- PF 3845 inhibits the reaction [Lipopolysaccharides results in increased expression of PTGS2 protein] (PMID 31121907)

Effects on cell and tissue processes:
- [[PF 3845 results in decreased response to axon injury] which results in decreased detection of mechanical stimulus involved in sensory perception of pain] which results in decreased behavioral response to pain, in Sciatic Nerve (PMID 26052038)
- [[PF 3845 results in decreased response to axon injury] which results in decreased detection of temperature stimulus involved in sensory perception of pain] which results in decreased behavioral response to pain, in Sciatic Nerve (PMID 26052038)
- [PF 3845 results in decreased response to axon injury] which results in decreased detection of mechanical stimulus involved in sensory perception of pain, in Sciatic Nerve (PMID 26052038)
- [PF 3845 results in decreased response to axon injury] which results in decreased detection of temperature stimulus involved in sensory perception of pain, in Sciatic Nerve (PMID 26052038)
- PF 3845 results in increased positive regulation of response to drug (PMID 27307500)
- [PF 3845 results in increased positive regulation of response to drug] which results in increased susceptibility to MJN110 (PMID 27307500)
- Arachidonic Acid affects the reaction [PF 3845 inhibits the reaction [[Lipopolysaccharides affects prostaglandin secretion] which results in increased secretion of Dinoprostone]], in Microglia, Cell Line (PMID 31121907)
- PF 3845 inhibits the reaction [[Lipopolysaccharides affects prostaglandin secretion] which results in increased secretion of Dinoprostone], in Microglia, Cell Line (PMID 31121907)
- PF 3845 inhibits the reaction [[Lipopolysaccharides affects reactive oxygen species metabolic process] which results in increased abundance of Reactive Oxygen Species], in Microglia, Cell Line (PMID 31121907)
- PF 3845 results in decreased response to axon injury, in Sciatic Nerve (PMID 26052038)
- FAAH protein affects the reaction [PF 3845 promotes the reaction [Sodium results in increased sodium ion import across plasma membrane]], in Kidney Tubules, Cells (PMID 33087396)
- PF 3845 promotes the reaction [Sodium results in increased sodium ion import across plasma membrane], in Kidney Tubules, Cells (PMID 33087396)
